Physiological regulatory pathways of NKCC2 in thick ascending limbs of Henle's loop (TALs)
Molecular regulation of NKCC2 in the thick ascending limb. Gustavo R. Ares, et al. Am J Physiol Renal Physiol. 2011 Dec;301(6):F1143-F1159. PMC3233874, F2

Physiological regulatory pathways of NKCC2 in thick ascending limbs of Henle's loop (TALs). This figures highlights some of the known hormonal and signaling pathways known to modulate NKCC2 activity and trafficking in TALs via the cAMP/PKA pathway. See text for additional definitions.

Possible Homo sapiens genes, matched automatically to the figure's text: PTH, NPPA, PRKAR2B, PRKAR1A, SLC12A1, PRKAR2A, PRKAR1B, PRKACB, PRKACG, PRKACA
